Organism: Homo sapiens
Source: CORUM
Cell line: RajiB-cells; U2OS cells
Purification: coimmunoprecipitation
Reference: PMID 25825154

Subunits (4):
- BOP1 (BOP1 ribosomal biogenesis factor): Ribosome biogenesis protein BOP1
- DDX27 (DEAD-box helicase 27): Probable ATP-dependent RNA helicase DDX27
- WDR12 (WD repeat domain 12): Ribosome biogenesis protein WDR12
- PES1 (pescadillo ribosomal biogenesis factor 1): Pescadillo homolog

Complex: DDX27-PeBoW complex
Knockdown of DDX27 impairs processing of 47S rRNA.
Functions: nucleolus; rRNA processing
